Translation factors
Organism: Saccharomyces cerevisiae. WikiPathways WP32.
Classified as: translation pathway

Based on http://pathway.yeastgenome.org/biocyc/

Interactions:
- eEF2 Kinase?? (EEF2K) -> eEF2 (EFT2)
- eIF5A-II (HYP2) -> AUG
- mRNA is linked to AAAAAAAAAAAAAAA

Also drawn, without a connecting line: eRF1 (SUP45); eEF1 alpha (TEF2); eIF-3 p30 (HCR1); eIF2B alpha (GCN3); eRF2 (SUP35); eEF1 beta (EFB1); eIF3 p33 (TIF35); eIF2B beta (GCD7); eEF1 gamma 1 (CAM1); eIF3 p39 (TIF34); eIF2B gamma (GCD1); eRF3b???; eEF1 gamma 2 (TEF4); eIF3 p62 (GCD10); eIF2B delta (GCD2); eIF3 p90 (PRT1); eIF2B epsilon (GCD6); eIF3 p93 (NIP1); eIF3 p110 (RPG1); eIF3 p135 (CLU1); eIF2 alpha (SUI2); eIF2 alpha Kinase 1?? (EIF2AK1); eIF1A (TIF11); eIF2 beta (SUI3); IF2M (IFM1); eIF2 gamma (GCD11); eIF5 (TIF5); eIF2 alpha Kinase 3?? (EIF2AK3); eIF6 (TIF6); IF2 (FUN12); eIF5A-I (ANB1); 4E-BP1?? (EIF4EBP1); 4E-BP2?? (EIF4EBP2); 4E-BP3?? (EIF4EBP3); eIF1 (SUI1); eIF4A (TIF1); Sui1 Homolog A121??; eIF4B (TIF3); eIF4H??; eIF4G-I?? (EIF4G1); eIF4G-II?? (EIF4G3); PAB1?? (PABPC1); PAIP-1 (FIR1); eIF4F p150 (TIF4631); eIF4F p130 (TIF4632); eIF4F p20 (CAF20)

Genes and proteins (51): GCN3, GCD7, GCD1, GCD2, GCD6, EIF2AK3, EIF2AK2, HCR1, TIF34, TIF35, NIP1, PRT1, RPG1, CLU1, GCD10, TIF1, TIF3, EIF4H, CDC33, SUI1, Sui1 Homolog A121??, FIR1, EIF4EBP1, EIF4EBP2, EIF4EBP3, TEF2, EFB1, TEF4, CAM1, EFT2, SUP45, eRF3b???, PABPC1, EIF4G1, EIF4G3, SUI2, SUI3, GCD11, FUN12, EIF2AK1, TIF5, ANB1, EEF2K, TIF6, IFM1, TIF11, TIF4631, TIF4632, CAF20, HYP2, SUP35

Diagram labels: Initiation; Elongation; Termination; Binds aminoacyl-tRNA; 60S Subunit; Translocation; Guanine Nucleotide Exchange; 40S Subunit; Recruitment of 43S; Pre-initiation Complex; and first peptide bond; scanning; Cap Binding Complex
Notes on components:
- eIF2 alpha Kinase 2?? (EIF2AK2): now E2K2_HUMAN
- eIF-3 p30 (HCR1): Possible eukaryotic translation initiation factor 3 30 kDa subunit
- eIF4G-I?? (EIF4G1): TrEMBL accession number O43177 refers to same protein.
- IF2M (IFM1): IF-2, mitochondrial [Precursor]